MNXR154295: Acyl-CoA: diacylglycerol acyltransferase (14:0/20:5(5Z,8Z,11Z,14Z,17Z)/20:4(5Z,8Z,11Z,14Z))

Reaction: 1,2-Diacyl-sn-glycerol(14:0/20:5(5Z,8Z,11Z,14Z,17Z)) (MNXM1091508) + (5Z,8Z,11Z,14Z)-eicosatetraenoyl-CoA (MNXM1104493) = Triacylglycerol (14:0/20:5(5Z,8Z,11Z,14Z,17Z)/20:4(5Z,8Z,11Z,14Z)) (MNXM1094168) + CoA (MNXM727276)
Not balanced or not checked.

The same reaction in each source database:
- BiGG ACOADAGAT_MYRS_EPA_ARA_c (Acyl-CoA: diacylglycerol acyltransferase (14:0/20:5(5Z,8Z,11Z,14Z,17Z)/20:4(5Z,8Z,11Z,14Z))): Coenzyme A + Triacylglycerol (14:0/20:5(5Z,8Z,11Z,14Z,17Z)/20:4(5Z,8Z,11Z,14Z)) = C20:4-CoA + 1,2-Diacyl-sn-glycerol(14:0/20:5(5Z,8Z,11Z,14Z,17Z))
